YOS1 (SGD:S000007651)
GO-CAM causal activity model. Organism: Saccharomyces cerevisiae S288C.

Annotated activities:
- YOS1 has no recorded molecular function [GO_REF:0000015]
- YOS1 acts in endoplasmic reticulum to Golgi vesicle-mediated transport [PMID 15659647]
Other statements:
- YOS1 (located in COPII-coated ER to Golgi transport vesicle) [PMID 15659647]
- YOS1 (located in Golgi membrane) [PMID 15659647]
- YOS1 (located in endoplasmic reticulum membrane) [PMID 15659647]